lpar2a (ZFIN:ZDB-GENE-040801-97)
Organism: Danio rerio
Type: Gene Ontology causal activity model

Annotated activities:
- lpar2a has lysophosphatidic acid receptor activity [direct assay: PMID 21971049]
- lpar2a acts causally upstream of or within angiogenesis [genetic interaction: PMID 21971049]
- lpar2a acts causally upstream of or within negative regulation of erythrocyte differentiation [mutant phenotype: PMID 27244685]